MNXR186454: adenosylcobinamide-GDP ribazoletransferase

Reaction: adenosylcob(III)inamide-GDP + 4-methylphenyl ribotide phosphate = GMP + H(+) + 4-methylphenyl-Cobeta-adenosylcobamide 5'-phosphate
Mass and charge balanced.
EC numbers: 2.7.8.26 (adenosylcobinamide-GDP ribazoletransferase)

The same reaction in each source database:
- MetaCyc RXN-19297: adenosylcobinamide-GDP + 4-methylphenyl ribotide phosphate => 4-methylphenyl-Cobeta-adenosylcobamide 5'-phosphate + GMP + H+
- ModelSEED rxn45708: Adenosylcobinamide-GDP + 4-methylphenyl 5-phospho-alpha-D-ribofuranoside = H+ + GMP + 4-methylphenyl adenosylcobamide 5'-phosphate
